Bcep18194_B0628 - Burkholderia
Burkholderia, RegPrecise 3

Regulator family: GntR/Others
Regulator type: Transcription factor
Genomes: Burkholderia vietnamiensis G4 (9 genes); Burkholderia cepacia AMMD (9 genes); Burkholderia sp. 383 (9 genes); Burkholderia glumae BGR1 (5 genes)
Most common sites: ATTGGTTGGACCTTT, ATTGGCTGGACCATT

Regulated gene orthologs, most conserved first:
- COG4948 (L-fuconate dehydratase (EC 4.2.1.68)): 4 of 4 genomes (Bcep1808_3384, Bamb_4449, Bcep18194_B0622, bglu_1g17990)
- Bamb_4443 (Transcriptional regulator, GntR family): 4 of 4 genomes (Bcep1808_3378, Bamb_4443, Bcep18194_B0628, bglu_1g17950)
- Bamb_4451 (2-keto-3-deoxy-L-fuconate dehydrogenase): 3 of 4 genomes (Bcep1808_3386, Bamb_4451, Bcep18194_B0620)
- mhpD (2,4-diketo-3-deoxy-L-fuconate hydrolase): 3 of 4 genomes (Bcep1808_3385, Bamb_4450, Bcep18194_B0621)
- Bamb_4448 (2-keto-3-deoxy-L-fuconate dehydrogenase): 3 of 4 genomes (Bcep1808_3383, Bamb_4448, Bcep18194_B0623)
- Bamb_4447 (Possible fucose ABC transporter, ATP-binding component): 3 of 4 genomes (Bcep1808_3382, Bamb_4447, Bcep18194_B0624)
- Bamb_4446 (Possible fucose ABC transporter, permease component): 3 of 4 genomes (Bcep1808_3381, Bamb_4446, Bcep18194_B0625)
- Bamb_4445 (Possible fucose ABC transporter, substrate-binding component): 3 of 4 genomes (Bcep1808_3380, Bamb_4445, Bcep18194_B0626)
- Bamb_4444 (L-fuconolactone hydrolase): 3 of 4 genomes (Bcep1808_3379, Bamb_4444, Bcep18194_B0627)
- bglu_1g17980 (dehydrogenase clustered with L-fuconate utilization genes): 1 of 4 genomes (bglu_1g17980)
- Bamb_1219 (Possible alternative L-fucose mutarotase): 1 of 4 genomes (bglu_1g17970)
- fucP (L-fucose transporter): 1 of 4 genomes (bglu_1g17960)
